Lipopolysaccharide (endotoxin) signaling pathway
Endotoxin Binding by Sevelamer: Potential Impact on Nutritional Status. Natsuki Kubotera, et al. Int J Nephrol. 2013;2013:954956. PMC3562679, F1

Lipopolysaccharide (endotoxin) signaling pathway. (Used with permission from [].)

Candidate Homo sapiens genes, from OCR of the figure and alias matching: TLR4, CD14, TRAF6, MYD88, LBP
